Organisms with evidence: Portulaca grandiflora
Source: PlantCyc 17.0

Reactions in order:
1. 5,6,7,8-tetrahydrobiopterin + L-tyrosine + dioxygen => L-dopa + 4a-hydroxy-L-erythro-5,6,7,8-tetrahydrobiopterin (EC 1.14.16.2)
   enzyme: tyrosine hydroxylase [Portulaca grandiflora], gene not recorded; activated by Mn2+, Fe2+; inhibited by Zn2+, tropolone, Cu2+
2. L-dopa + dioxygen => H+ + 4,5-seco-dopa (EC 1.13.11.29)
   enzyme: 4,5-DOPA-dioxygenase [Portulaca grandiflora], encoded by DODA; evidence: PMID 14730069. Note: The cDNA encoding for a extradiol ring-opening DOPA-4,5-dioxygenase (DODA) has been identified in Portulaca grandiflora. The enzyme catalyzes the formation of 4,5-seco-DOPA which is, in a consecutive reaction, spontaneously converted to the chromophore betalamic acid necessary for the building of violet betanidin and betacyanins. Its molecular function was confirmed by functional complementation of the betalain biosynthesis in white petals of Portulaca grandiflora lacking the 4,5-DOPA-dioyxygenase activity. The enzyme expressed a specific 4,5-ring-cleavage activity but its biochemical characterization remains to be accomplished. DOPA-4,5-dioxygenase in Portulaca grandiflora differs structurally and functionally from the corresponding enzyme characterized in fungi indicating a case of convergent evolution of this enzyme.
3. 4,5-seco-dopa => H+ + betalamate + H2O (spontaneous)

Genes (1): DODA

This is the pathway betalamic acid biosynthesis

Identifier: PWY-5394
Pathway class: Betalaine Alkaloid Biosynthesis
Part of: superpathway of betalain biosynthesis
Linked pathways: L-dopa -> betaxanthin biosynthesis -> betaxanthin biosynthesis (via dopaxanthin) -> betaxanthin biosynthesis (via dopamine); L-tyrosine -> betaxanthin biosynthesis (via dopaxanthin) -> betacyanin biosynthesis -> L-tyrosine biosynthesis II
Expected taxonomic range: Fungi; Caryophyllales
References: PMID 16212790, 12620337, 16669781, 13831375, 16656788, 11714300, 12405794, 12868496, 14730069, 11087483

Summary:
General background: Betalains are water-soluble, chromo-alkaloid pigments that replace the anthocyanins in most families of the Caryophyllales order [PMID 16212790]. Except for the families Caryophyllaceae and Molluginacea the two subclasses of betalains, i.e. betacyanins and betaxanthins dominate that order and provide violet and yellow cues to flowers, fruits and vegetative tissues, respectively [PMID 12620337] [PMID 16669781]. The mutual exclusion of betalains and anthocyanins makes this compound class a useful chemotaxonomic criterion to differentiate families within the Caryophyllales order [PMID 13831375]. Those pigments have also been identified in a restricted number of basidiomycetes such as in the genera Amanita and Hygrocybe. No betacyanin pigments have been found in those fungi but the biosynthesis of several betaxanthin compounds along with other derivatives of betalamic acid such as muscaflavin and muscapurpurin has been established. However, their physiological role in fungi remains completely unknown [PMID 12620337]. The term 'betalain' had been coined by Wohlpart and Mabry [PMID 16656788] to point out the derivation of these pigments from betalamic acid. Although similar in function to the anthocyanins, betalains are structural diverse compounds biosynthesized in a different way. Betalains are induced after pathogenic attacks and wounding and are biosynthetically influenced by light through competing pathways. Betalains are compounds that have found use as colorants in the food industry, the horticultural sector or the agroscience industry [PMID 11087483]. Recently, they have been considered as potential antioxidants which effectuated intensified corresponding research addressing certain oxidative stress-related disorders in humans [PMID 11714300] [PMID 12405794] [PMID 12868496]. About the pathway: The central intermediate for both betacyanin (betacyanin biosynthesis) and betaxanthin biosynthesis (betaxanthin biosynthesis (via dopaxanthin), betaxanthin biosynthesis (via dopamine), betaxanthin biosynthesis) is betalamic acid which derives from 3,4-dihydroxy-L-phenylalanine (DOPA). The key-enzyme, i.e. the extradiol ring-opening DOPA-4,5-dioxygenase (DODA) catalyzes the formation of 4,5-seco-DOPA in plants which is, in a consecutive reaction, spontaneously converted to the chromophore betalamic acid [PMID 14730069]. In fungi this enzyme also catalyzes the 2,3-extradiol cleavage of DOPA that produces muscaflavin, indicating a case of convergent evolution of this enzyme. DOPA may be synthesized through two different pathways from L-tyrosine involving either a bifunctional tyrosinase or a tyrosine hydroxylase that requires pteridin cofactors for its activity, the latter representing a new enzyme reported for this reaction.
